starch degradation IV

Organisms with evidence: Thermococcus sp. B1001, Klebsiella michiganensis M5al
Source: MetaCyc
The source copy stores no step order; order and directions below are inferred from shared metabolites.

Identifier: PWY-6735
Pathway class: Starch Degradation
Expected taxonomic range: Archaea

Steps:
1. starch => a cyclodextrin (EC 2.4.1.19; RXN-12181)
   enzyme: cyclomaltodextrin glucanotransferase [Thermococcus sp. B1001], encoded by cgtA (Q9UWN2)
   enzyme: cyclodextrin glucanotransferase, encoded by cgt (A9QMB3); cofactors: Ca2+, Mg2+, Mn2+, Fe2+
2. H2O + a cyclodextrin => a maltodextrin (EC 3.2.1.54; CYCLOMALTODEXTRINASE-RXN)
   enzyme: cyclodextrinase [Thermococcus sp. B1001], encoded by cgtB (Q9HHC8)
   enzyme: cyclodextrinase [Klebsiella oxytoca], encoded by cymH (Q48398); located in cytosol
   enzyme: cyclodextrinase, gene not recorded; cofactors: Ca2+, Co2+, Mg2+
3. a maltodextrin + H2O => maltose + D-glucopyranose (EC 3.2.1.-; RXN-12188)
   enzyme: maltodextrinase [Thermococcus sp. B1001], encoded by cgtB (Q9HHC8)

Genes (4): cgtA, cgt, cgtB, cymH
